Curated chemical-gene interactions, Comparative Toxicogenomics Database
Organism: Mus musculus

The compound results in decreased expression of protein:
- Mapk11, Mapk12, Mapk13, Mapk14, Nos2 (PMID 38061604)
- Esr1 (PMID 32771489)

The compound results in decreased expression of mRNA:
- C3, Tff1 (PMID 32771489)
- Nos2 (PMID 38061604)

The compound results in increased expression of protein:
- Casp3 (PMID 32771489)
- Mapk8 (PMID 38061604)

The compound results in increased expression of mRNA:
- Il6 (PMID 38061604)
- Sacs (PMID 29901742)

Interactions in context:
- the compound inhibits the reaction [Folic Acid results in increased expression of BAX protein] (PMID 31593741)
- the compound inhibits the reaction [Folic Acid results in increased expression of CASP3 protein] (PMID 31593741)
- the compound inhibits the reaction [Folic Acid results in increased expression of IL18 protein] (PMID 31593741)
- the compound inhibits the reaction [Folic Acid results in increased expression of IL1B protein] (PMID 31593741)
- the compound inhibits the reaction [[Galactosamine co-treated with lipopolysaccharide, Escherichia coli O111 B4] results in increased expression of IL1B protein] (PMID 28125915)
- the compound inhibits the reaction [Folic Acid results in increased expression of RELA protein] (PMID 31593741)
- the compound inhibits the reaction [Folic Acid results in increased expression of TNF protein] (PMID 31593741)
- the compound inhibits the reaction [[Galactosamine co-treated with lipopolysaccharide, Escherichia coli O111 B4] results in increased expression of TNF protein] (PMID 28125915)
- the compound inhibits the reaction [Folic Acid results in increased expression of TNFSF12 protein] (PMID 31593741)

Effects on cell and tissue processes:
- the compound inhibits the reaction [[Galactosamine co-treated with lipopolysaccharide, Escherichia coli O111 B4] results in increased apoptotic process], in Liver (PMID 28125915)
- the compound results in increased cell death, in Embryo, Mammalian, Cerebral Cortex, Neurons, Cells, Cultured (PMID 29901742)
- the compound results in decreased cholesterol homeostasis, in Serum (PMID 32771489)
- [the compound results in decreased cholesterol homeostasis] which results in increased abundance of Cholesterol, in Serum (PMID 32771489)
- the compound inhibits the reaction [[Folic Acid results in decreased glutathione biosynthetic process] which results in decreased abundance of Glutathione], in Kidney (PMID 31593741)
- the compound inhibits the reaction [[[Galactosamine co-treated with lipopolysaccharide, Escherichia coli O111 B4] affects glutathione metabolic process] which results in decreased abundance of Glutathione], in Liver (PMID 28125915)
- the compound inhibits the reaction [[Galactosamine co-treated with lipopolysaccharide, Escherichia coli O111 B4] results in increased inflammatory response], in Liver (PMID 28125915)
- the compound inhibits the reaction [[Folic Acid results in increased lipid catabolic process] which results in increased abundance of Malondialdehyde], in Kidney (PMID 31593741)
- the compound inhibits the reaction [[Galactosamine co-treated with lipopolysaccharide, Escherichia coli O111 B4] results in increased necrotic cell death], in Liver (PMID 28125915)
- the compound results in increased negative regulation of mitotic cell cycle, in Mammary Glands, Animal, Tumor Cells, Cultured, Allografts (PMID 32771489)
- the compound results in increased negative regulation of nitric oxide biosynthetic process, in Mammary Glands, Animal, Tumor Cells, Cultured, Allografts (PMID 32771489)
- the compound inhibits the reaction [Folic Acid results in increased nitric oxide biosynthetic process], in Kidney (PMID 31593741)
- the compound results in increased positive regulation of apoptotic process, in Mammary Glands, Animal, Tumor Cells, Cultured, Allografts (PMID 32771489)
- the compound inhibits the reaction [Folic Acid results in increased reactive oxygen species biosynthetic process], in Kidney (PMID 31593741)
- the compound affects regulation of gastrulation, in Embryoid Bodies, Embryonal Carcinoma Stem Cells (PMID 28184906)
- the compound inhibits the reaction [Folic Acid results in decreased superoxide dismutase activity], in Kidney (PMID 31593741)
- the compound inhibits the reaction [[Galactosamine co-treated with lipopolysaccharide, Escherichia coli O111 B4] results in decreased superoxide dismutase activity], in Liver (PMID 28125915)

Compound: nilotinib (MeSH C498826)
